Organism: Pelobacter propionicus (strain DSM 2379 / NBRC 103807 / OttBd1)

Sub-pathway: L-valine from pyruvate
Step 2 of 4: Ketol-acid reductoisomerase (NADP(+)), gene ilvC (Ppro_2555), UniProt A1AS39, EC 1.1.1.86
  (2R)-2,3-dihydroxy-3-methylbutanoate + NADP(+) = (2S)-2-acetolactate + NADPH + H(+) [RHEA:22068]
  (2R,3R)-2,3-dihydroxy-3-methylpentanoate + NADP(+) = (S)-2-ethyl-2-hydroxy-3-oxobutanoate + NADPH + H(+) [RHEA:13493]
  Cofactors: Mg(2+)
  Evidence for the pathway: by sequence model
Step 3 of 4: Dihydroxy-acid dehydratase, gene ilvD (Ppro_2559), UniProt A1AS43, EC 4.2.1.9
  (2R)-2,3-dihydroxy-3-methylbutanoate => 3-methyl-2-oxobutanoate + H2O [RHEA:24809]
  (2R,3R)-2,3-dihydroxy-3-methylpentanoate => (S)-3-methyl-2-oxopentanoate + H2O [RHEA:27694]
  Cofactors: [2Fe-2S] cluster, Mg(2+)
  Evidence for the pathway: by sequence model

Pathway: L-valine biosynthesis (amino-acid biosynthesis) in Pelobacter propionicus (strain DSM 2379 / NBRC 103807 / OttBd1).
